A compound

Properties
- Formula: C6H12N2S4
- Exact mass: 239.9883
- Mol weight: 240.44

Classification
- Pesticides > Pesticides > Fungicides > Dithiocarbamate fungicides

The compound described above: Thiram
KEGG compound C11160
Also called: Tetramethylthioperoxydicarbonic diamide

Comment
- Same as: D06114

Cross-references
- CAS: 137-26-8
- PubChem: 13342
- ChEBI: 9495
- J-GLOBAL: J2.949A
